GRPEL2 (Homo sapiens): relations recorded in Comparative Toxicogenomics Database
Pathway Commons computed the links between genes from records about chemicals. Many just mean that two genes share a chemical or a treatment in the cited papers.

GRPEL2 has its state changed by AQP7 [PMID 11972053, 32406909]; AQP9 [PMID 11972053, 19341753, 32406909]; AS3MT [PMID 28537708, 32406909]; CTSL [PMID 23968587, 32406909]; GSTO1 [PMID 16930657, 32406909]; OGA; PNP [PMID 12928150, 19248796, 32406909]; SLCO1B1 [PMID 16479312, 32406909].
GRPEL2 is affected by 17beta-estradiol [PMID 19167446]; 2,3,7,8-tetrachlorodibenzodioxine [PMID 20106945, 21632981, 32109520]; CGP 52608 [PMID 28238834]; Lactic Acid [PMID 30851411]; N-methyl-4-phenylpyridinium [PMID 24810058]; acrylamide [PMID 32763439]; aflatoxin B1 [PMID 27153756]; all-trans-retinoic acid [PMID 33167477]; arsenite(3-) [PMID 32406909]; atrazine [PMID 22378314]; benzo[a]pyrene [PMID 19770486, 20064835, 22316170, 26238291]; benzo[a]pyrene diol epoxide I [PMID 19150397, 26238291]; bis(2-ethylhexyl) phthalate [PMID 31163220]; chloropicrin [PMID 26352163]; cisplatin [PMID 27594783]; copper(II) sulfate [PMID 19549813]; doxorubicin [PMID 29803840]; enzyme inhibitor [PMID 23301498]; hydrogen peroxide [PMID 20044591]; leflunomide [PMID 28988120, 29427785]; paracetamol [PMID 25704631]; perfluorooctanoic acid [PMID 26879310]; phenobarbital [PMID 19159669, 23091169]; sunitinib [PMID 31533062]; thapsigargin [PMID 22378314].
GRPEL2 is affected by tunicamycin [PMID 22378314]; urethane [PMID 28818685]; valproic acid [PMID 23179753].
GRPEL2 is in a complex with G3BP1; RORA.